calcium silicate
Homo sapiens, Comparative Toxicogenomics Database, MeSH C031293

Calcium silicate results in increased secretion of protein:
- CXCL8, FLT1, IL6, KDR, VEGFA (PMID 21762757)

Calcium silicate results in decreased expression of protein:
- CCND1, H2AX, PCNA (PMID 38301883)

Calcium silicate results in increased phosphorylation of protein:
- MAPK1, MAPK3 (PMID 21762757)

Calcium silicate results in increased activity of protein:
- EGFR (PMID 21762757)

Calcium silicate results in increased localization of protein:
- RELA (PMID 21762757)

Interactions in context:
- RTKI cpd inhibits the reaction [calcium silicate results in increased secretion of CXCL8 protein] (PMID 21762757)
- RTKI cpd inhibits the reaction [calcium silicate results in increased secretion of FLT1 protein] (PMID 21762757)
- Acetylcysteine inhibits the reaction [calcium silicate results in increased secretion of IL6 protein] (PMID 21762757)
- prolinedithiocarbamate inhibits the reaction [calcium silicate results in increased secretion of IL6 protein] (PMID 21762757)
- RTKI cpd inhibits the reaction [calcium silicate results in increased phosphorylation of MAPK1 protein] (PMID 21762757)
- RTKI cpd inhibits the reaction [calcium silicate results in increased phosphorylation of MAPK3 protein] (PMID 21762757)
- RTKI cpd inhibits the reaction [calcium silicate results in increased secretion of VEGFA protein] (PMID 21762757)

Effects on cell and tissue processes:
- calcium silicate results in increased reactive oxygen species metabolic process, in Placenta, Cell Line, Tumor, Intracellular Space (PMID 38301883)
- [calcium silicate results in increased reactive oxygen species metabolic process] which results in increased abundance of Reactive Oxygen Species, in Placenta, Cell Line, Tumor, Intracellular Space (PMID 38301883)
